Organism: Homo sapiens
Source: UniProt location, location

Members (138):
1. ALPG, ALPI, ALPL, ALPP, ART1, ART3, ART4, BCAN, BST1, BST2, CA4, CD109, CD14, CD160, CD177, CD24, CD48, CD52, CD55, CD59, CDH13, CEACAM5, CEACAM6, CEACAM7, CEACAM8, CFC1, CNTFR, CNTN1, CNTN2, CNTN3, CNTN4, CNTN5, CNTN6, CPM, CPO, CRIPTO, DPEP1, DPEP2, DPEP3, EFNA1, EFNA2, EFNA3, EFNA4, EFNA5, ENPP6, FCGR3B, FOLR1, FOLR2, GAS1, GFRA1
2. GFRA2, GFRA3, GFRA4, GLIPR1L1, GML, GP2, GPC1, GPC2, GPC3, GPC4, GPC5, GPC6, GPIHBP1, HJV, HYAL2, IGSF21, ITLN1, IZUMO1R, LSAMP, LY6D, LY6E, LY6G6C, LY6G6D, LY6H, LY6K, LY6L, LY6S, LYNX1, LYPD1, LYPD2, LYPD3, LYPD4, LYPD5, LYPD6, LYPD6B, LYPD8, MDGA1, MDGA2, MELTF, MMP17, MMP25, MSLN, NCAM1, NEGR1, NRN1, NRN1L, NT5E, NTM, NTNG1, NTNG2
3. OMG, OPCML, OTOA, PLET1, PRND, PRNP, PRSS21, PRSS41, PRSS42P, PRSS55, PSCA, RAET1G, RAET1L, RECK, RGMA, RGMB, RTN4R, RTN4RL1, RTN4RL2, SEMA7A, SMPDL3B, SPACA4, SPAM1, SPRN, TECTA, TECTB, TEX101, TFPI, THY1, TNFRSF10C, TREH, ULBP1, ULBP2, ULBP3, UMOD, VNN1, VNN2, XPNPEP2

Category: GPI-anchor